MNXR193946: D-glyceraldehyde-3-phosphate:NAD+ oxidoreductase (arsenate-transferring)

Reaction: NADH (MNXM10) + 1-arsono-3-phospho-D-glycerate (MNXM1129569) + H(+) (MNXM1) = arsenate (MNXM1137656) + D-glyceraldehyde 3-phosphate (MNXM1372045) + NAD(+) (MNXM8)
Mass and charge balanced.
Compounds:
- NADH (MNXM10; chebi:57945), C21H27N7O14P2, charge -2, SMILES NC(=O)C1=CN([C@@H]2O[C@H](COP(=O)([O-])OP(=O)([O-])OC[C@H]3O[C@@H](N4C=NC5=C4N=CN=C5N)[C@H](O)[C@@H]3O)[C@@H](O)[C@H]2O)C=CC1
- 1-arsono-3-phospho-D-glycerate (MNXM1129569; chebi:176523), C3H4AsO10P, charge -4, SMILES O=C(O[As](=O)([O-])[O-])[C@H](O)COP(=O)([O-])[O-]
- H(+) (MNXM1; mnx:PROTON), H, charge 1, SMILES [H+]
- arsenate (MNXM1137656; chebi:48597), HAsO4, charge -2, SMILES [H]O[As](=O)([O-])[O-]
- D-glyceraldehyde 3-phosphate (MNXM1372045; chebi:59776), C3H5O6P, charge -2, SMILES O=C[C@H](O)COP(=O)([O-])[O-]
- NAD(+) (MNXM8; chebi:57540), C21H26N7O14P2, charge -1, SMILES NC(=O)C1=CC=C[N+]([C@@H]2O[C@H](COP(=O)([O-])OP(=O)([O-])OC[C@H]3O[C@@H](N4C=NC5=C4N=CN=C5N)[C@H](O)[C@@H]3O)[C@@H](O)[C@H]2O)=C1
EC numbers: 1.2.1.107 (glyceraldehyde-3-phosphate dehydrogenase (arsenate-transferring))

The same reaction in each source database:
- KEGG R12785 (D-glyceraldehyde-3-phosphate:NAD+ oxidoreductase (arsenate-transferring)): D-Glyceraldehyde 3-phosphate + Arsenate ion + NAD+ <=> 1-Arsono-3-phospho-D-glycerate + NADH
- MetaCyc RXN1YI0-11: D-glyceraldehyde 3-phosphate + arsenate + NAD+ => 1-arsono-3-phospho-D-glycerate + NADH + H+
- Rhea 68560: arsenate + D-glyceraldehyde 3-phosphate + NAD(+) = 1-arsono-3-phospho-D-glycerate + NADH + H(+)
